Voit2003_Trehalose_Cycle (BioModels BIOMD0000000266)

Organism: Saccharomyces cerevisiae
Publication: PMID 12782117
Annotated as: GO:0033638, GO:0005978, GO:0005992, KEGG sce00500, GO:0005991

Voit2003 - Trehalose Cycle
This model is described in the article:
Biochemical and genomic regulation of the trehalose cycle in yeast: review of observations and canonical model analysis.
Voit EO.
J. Theor. Biol. 2003 Jul; 223(1): 55-78
Abstract:
The physiological hallmark of heat-shock response in yeast is a rapid, enormous increase in the concentration of trehalose. Normally found in growing yeast cells and other organisms only as traces, trehalose becomes a crucial protector of proteins and membranes against a variety of stresses, including heat, cold, starvation, desiccation, osmotic or oxidative stress, and exposure to toxicants. Trehalose is produced from glucose 6-phosphate and uridine diphosphate glucose in a two-step process, and recycled to glucose by trehalases. Even though the trehalose cycle consists of only a few metabolites and enzymatic steps, its regulatory structure and operation are surprisingly complex. The article begins with a review of experimental observations on the regulation of the trehalose cycle in yeast and proposes a canonical model for its analysis. The first part of this analysis demonstrates the benefits of the various regulatory features by means of controlled comparisons with models of otherwise equivalent pathways lacking these features. The second part elucidates the significance of the expression pattern of the trehalose cycle genes in response to heat shock. Interestingly, the genes contributing to trehalose formation are up-regulated to very different degrees, and even the trehalose degrading trehalases show drastically increased activity during heat-shock response. Again using the method of controlled comparisons, the model provides rationale for the observed pattern of gene expression and reveals benefits of the counterintuitive trehalase up-regulation.
To induce a heat shock, set the parameter heat_shock from 0 to 1. This changes the parameter values of X8 to X19 from 1 to the values given in table 3 of the original publication.
As this is an S-systems model, it does not contain any reactions encoded in SBML.

Compartments: cell (size 1) GO:0005622; external (size 1) GO:0005576

Species
- glucose [external]: symbol X0; initial 1; fixed; CHEBI:17925
- glucose [cell]: symbol X1; initial 0.03; fixed; CHEBI:17925
- G6P: symbol X2; in cell; initial 1; fixed; CHEBI:17665
- G1P: symbol X3; in cell; initial 0.1; fixed; CHEBI:16077
- UDPG: symbol X4; in cell; initial 0.7; fixed; CHEBI:18066
- glycogen: symbol X5; in cell; initial 1; fixed; CHEBI:28087
- T6P: symbol X6; in cell; initial 0.02; fixed; CHEBI:18283
- trehalose: symbol X7; in cell; initial 0.05; fixed; CHEBI:16551

Rules and equations
- flux_X1_in = 31.912 * X0^0.968 * X2^(-0.194) * X7^0.00968 * X8^0.968 * X19^0.0323
- flux_X1_out = 89.935 * X1^0.75 * X6^(-0.4) * X9
- d(X1)/dt = flux_X1_in - flux_X1_out
- flux_X2_in = 142.72 * X1^0.517 * X2^(-0.179) * X3^0.183 * X6^(-0.276) * X9^0.689 * X12r^0.311
- flux_X2_out = 30.12 * X1^(-0.00333) * X2^0.575 * X3^(-0.17) * X4^0.00333 * X10^0.5111 * X11^0.0667 * X12f^0.411 * X17^0.0111
- d(X2)/dt = flux_X2_in - flux_X2_out
- flux_X3_in = 7.8819 * X2^0.394 * X3^(-0.392) * X4^(-0.01) * X5^0.0128 * X12f^0.949 * X15r^0.0513
- flux_X3_out = 76.434 * X2^(-0.412) * X3^0.593 * X12r^0.718 * X13^0.18 * X15f^0.103
- d(X3)/dt = flux_X3_in - flux_X3_out
- flux_X4_in = 11.07 * X3^0.5 * X13
- flux_X4_out = 3.4556 * X1^(-0.0429) * X2^0.214 * X4^0.386 * X14^0.857 * X17^0.143
- d(X4)/dt = flux_X4_in - flux_X4_out
- flux_X5_in = 11.06 * X2^0.04 * X3^0.32 * X4^0.16 * X14^0.6 * X15f^0.4
- flux_X5_out = 4.929 * X2^(-0.04) * X4^(-0.04) * X5^0.25 * X15r^0.2 * X16^0.8
- d(X5)/dt = flux_X5_in - flux_X5_out
- flux_X6_in = 0.19424 * X1^(-0.3) * X2^0.3 * X4^0.3 * X17
- flux_X6_out = 1.0939 * X6^0.2 * X18
- d(X6)/dt = flux_X6_in - flux_X6_out
- flux_X7_in = 1.0939 * X6^0.2 * X18
- flux_X7_out = 1.2288 * X7^0.3 * X19
- d(X7)/dt = flux_X7_in - flux_X7_out
- X8 = {8 if heat_shock = 1; otherwise 1}
- X9 = {1 if heat_shock = 8; otherwise 1}
- X10 = {1 if heat_shock = 1; otherwise 1}
- X11 = {1 if heat_shock = 6; otherwise 1}
- X12f = {1 if heat_shock = 16; otherwise 1}
- X12r = {16 if heat_shock = 1; otherwise 1}
- X13 = {16 if heat_shock = 1; otherwise 1}
- X14 = {1 if heat_shock = 16; otherwise 1}
- X15f = {1 if heat_shock = 50; otherwise 1}
- X15r = {50 if heat_shock = 1; otherwise 1}
- X16 = {16 if heat_shock = 1; otherwise 1}
- X17 = {1 if heat_shock = 12; otherwise 1}
- X18 = {18 if heat_shock = 1; otherwise 1}
- X19 = {1 if heat_shock = 6; otherwise 1}

Parameters
heat_shock = 0